Operon: cspB
Organism: Escherichia coli K-12 MG1655
Source: RegulonDB 14.5
Location: 1641339-1641554, reverse strand
Promoter sequences: the transcription start is the capital letter

Genes in order:
1. cspB (b1557): Qin prophage; cold shock-like protein CspB

Transcription units:
- cspB, from promoter cspBp (sigma70), start -161 from cspB, sequence gatggctggatgtctaaaataaacattgcttcatatgttcaactatgcgttaatgattgcGtcggtttgaagaacagacga. Unrated evidence, PMID 31540875, 25637299, 32753505, 22830299.
